RHEA:34735: sphinganine + a fatty acyl-CoA = an N-acylsphinganine + CoA + H(+)

Left side:
- sphinganine [sphinganine(1+)]: CHEBI:57817; formula C18H40NO2, charge 1; SMILES CCCCCCCCCCCCCCC[C@@H](O)[C@@H]([NH3+])CO
- a fatty acyl-CoA [fatty acyl-CoA(4−)]: CHEBI:77636; formula C22H31N7O17P3SR, charge -4; SMILES *C(=O)SCCNC(=O)CCNC(=O)[C@H](O)C(C)(C)COP(=O)([O-])OP(=O)([O-])OC[C@H]1O[C@@H](n2cnc3c(N)ncnc32)[C@H](O)[C@@H]1OP(=O)([O-])[O-]
Right side:
- an N-acylsphinganine [N-acylsphinganine]: CHEBI:31488; formula C19H38NO3R, charge 0; SMILES [1*]C(=O)N[C@@H](CO)[C@H](O)CCCCCCCCCCCCCCC
- CoA [coenzyme A(4−)]: CHEBI:57287; formula C21H32N7O16P3S, charge -4; SMILES CC(C)(COP(=O)([O-])OP(=O)([O-])OC[C@H]1O[C@@H](n2cnc3c(N)ncnc32)[C@H](O)[C@@H]1OP(=O)([O-])[O-])[C@@H](O)C(=O)NCCC(=O)NCCS
- H(+) [hydron]: CHEBI:15378; formula H, charge 1; SMILES [H+]
Reaction SMILES (left to right): *C(=O)SCCNC(=O)CCNC(=O)[C@H](O)C(C)(C)COP(=O)([O-])OP(=O)([O-])OC[C@H]1O[C@@H](N2C=NC3=C2N=CN=C3N)[C@H](O)[C@@H]1OP(=O)([O-])[O-].CCCCCCCCCCCCCCC[C@@H](O)[C@@H]([NH3+])CO>>[1*]C(=O)N[C@@H](CO)[C@H](O)CCCCCCCCCCCCCCC.CC(C)(COP(=O)([O-])OP(=O)([O-])OC[C@H]1O[C@@H](N2C=NC3=C2N=CN=C3N)[C@H](O)[C@@H]1OP(=O)([O-])[O-])[C@@H](O)C(=O)NCCC(=O)NCCS.[H+]
Status: approved, chemically balanced.
Cross-references: MetaCyc RXN-7792
Specific form of: a sphingoid base + a fatty acyl-CoA = an N-acyl-sphingoid base + CoA + H(+) (RHEA:53424)
General form of 13 reaction(s):
- hexacosanoyl-CoA + sphinganine = N-hexacosanoylsphinganine + CoA + H(+) (RHEA:33351)
- tetracosanoyl-CoA + sphinganine = N-tetracosanoylsphinganine + CoA + H(+) (RHEA:33591)
- docosanoyl-CoA + sphinganine = N-docosanoylsphinganine + CoA + H(+) (RHEA:36535)
- sphinganine + hexadecanoyl-CoA = N-hexadecanoylsphinganine + CoA + H(+) (RHEA:36539)
- sphinganine + octadecanoyl-CoA = N-(octadecanoyl)-sphinganine + CoA + H(+) (RHEA:36547)
- eicosanoyl-CoA + sphinganine = N-eicosanoylsphinganine + CoA + H(+) (RHEA:36555)
- sphinganine + tetradecanoyl-CoA = N-(tetradecanoyl)-sphinganine + CoA + H(+) (RHEA:36571)
- sphinganine + (9Z)-octadecenoyl-CoA = N-(9Z-octadecenoyl)-sphinganine + CoA + H(+) (RHEA:36575)
- octacosanoyl-CoA + sphinganine = N-(octacosanoyl)-sphinganine + CoA + H(+) (RHEA:36675)
- tetracosenoyl-CoA + sphinganine = an N-tetracosenoylsphinganine + CoA + H(+) (RHEA:36715)
- hexacosenoyl-CoA + sphinganine = N-hexacosenoylsphinganine + CoA + H(+) (RHEA:36719)
- (13Z)-docosenoyl-CoA + sphinganine = N-(13Z-docosenoyl)-sphinganine + CoA + H(+) (RHEA:64048)
- a 2-hydroxy-fatty acyl-CoA + sphinganine = an N-(2-hydroxyacyl)-sphinganine + CoA + H(+) (RHEA:80859)

Enzymes curated in Swiss-Prot (14 proteins, 5 organisms):
- Caenorhabditis elegans: hyl-1, Ceramide synthase hyl-1 (G5ED45; physiological direction left-to-right; experimental; PMID:19372430); hyl-2, Ceramide synthase hyl-2 (Q7Z139; physiological direction left-to-right; experimental; PMID:19372430); lagr-1, Probable ceramide synthase lagr-1 (Q9XWE9; physiological direction left-to-right; curator inference; PMID:38677510)
- Homo sapiens (Human): CERS1, Ceramide synthase 1 (P27544; physiological direction left-to-right; experimental; PMID:17977534, PMID:23530041, PMID:26887952); CERS6, Ceramide synthase 6 (Q6ZMG9; physiological direction left-to-right; experimental; PMID:17977534, PMID:23530041, PMID:26887952, PMID:31916624, PMID:39528795); CERS5, Ceramide synthase 5 (Q8N5B7; physiological direction left-to-right; experimental; PMID:16951403, PMID:18541923, PMID:22144673, PMID:22661289, PMID:23530041, PMID:26887952, PMID:29632068, PMID:31916624); CERS4, Ceramide synthase 4 (Q9HA82; physiological direction left-to-right; experimental; PMID:17977534, PMID:23530041, PMID:26887952)
- Mus musculus (Mouse): Cers1, Ceramide synthase 1 (P27545; physiological direction left-to-right; experimental; PMID:15823095, PMID:16951403, PMID:17977534, PMID:18541923); Cers6, Ceramide synthase 6 (Q8C172; physiological direction left-to-right; experimental; PMID:15823095, PMID:18541923); Cers4, Ceramide synthase 4 (Q9D6J1; physiological direction left-to-right; by similarity); Cers5, Ceramide synthase 5 (Q9D6K9; physiological direction left-to-right; experimental; PMID:12912983, PMID:15823095, PMID:17977534)
- Saccharomyces cerevisiae (strain ATCC 204508 / S288c) (Baker's yeast): LAC1, Ceramide synthase LAC1 (P28496; physiological direction left-to-right; experimental; PMID:11694577); LAG1, Ceramide synthase LAG1 (P38703; physiological direction left-to-right; experimental; PMID:11694577)
- Bos taurus (Bovine): CERS4, Ceramide synthase 4 (Q5E9R6; physiological direction left-to-right; by similarity)

Literature: PMID:11694577, PMID:16753040
